MNXR169076: reaction in the MetaNetX namespace

Reaction: N(6)-malonyl-L-lysyl-[protein] (MNXM1090378) + NAD(+) (MNXM8) + H2O (WATER) = L-lysyl-[protein] (MNXM1091310) + 2''-O-malonyl-ADP-D-ribose (MNXM163136) + nicotinamide (MNXM216)
Not balanced or not checked.
Compounds:
- N(6)-malonyl-L-lysyl-[protein] (MNXM1090378; rheaG:11878)
- NAD(+) (MNXM8; chebi:57540), C21H26N7O14P2, charge -1, SMILES NC(=O)C1=CC=C[N+]([C@@H]2O[C@H](COP(=O)([O-])OP(=O)([O-])OC[C@H]3O[C@@H](N4C=NC5=C4N=CN=C5N)[C@H](O)[C@@H]3O)[C@@H](O)[C@H]2O)=C1
- H2O (WATER; mnx:WATER), H2O, charge 0, SMILES [H]O[H]
- L-lysyl-[protein] (MNXM1091310; rheaG:9752)
- 2''-O-malonyl-ADP-D-ribose (MNXM163136; chebi:87833), C18H22N5O17P2, charge -3, SMILES NC1=C2N=CN([C@@H]3O[C@H](COP(=O)([O-])OP(=O)([O-])OC[C@H]4OC(O)[C@H](OC(=O)CC(=O)[O-])[C@@H]4O)[C@@H](O)[C@H]3O)C2=NC=N1
- nicotinamide (MNXM216; chebi:17154), C6H6N2O, charge 0, SMILES NC(=O)C1=CC=CN=C1

The same reaction in each source database:
- Rhea 47672: N(6)-malonyl-L-lysyl-[protein] + NAD(+) + H2O = 2''-O-malonyl-ADP-D-ribose + nicotinamide + L-lysyl-[protein]
